Organism: Histophilus somni (strain 2336) (Haemophilus somnus)

Sub-pathway: isopentenyl diphosphate from 1-deoxy-D-xylulose 5-phosphate
Step 3 of 6: 4-diphosphocytidyl-2-C-methyl-D-erythritol kinase, gene ispE (HSM_1475), UniProt B0UUJ6, EC 2.7.1.148
  4-CDP-2-C-methyl-D-erythritol + ATP = 4-CDP-2-C-methyl-D-erythritol 2-phosphate + ADP + H(+) [RHEA:18437]
  Function: Catalyzes the phosphorylation of the position 2 hydroxy group of 4-diphosphocytidyl-2C-methyl-D-erythritol.
  Evidence for the pathway: by sequence model
Step 4 of 6: 2-C-methyl-D-erythritol 2,4-cyclodiphosphate synthase, gene ispF (HSM_0503), UniProt B0URU8, EC 4.6.1.12
  4-CDP-2-C-methyl-D-erythritol 2-phosphate = 2-C-methyl-D-erythritol 2,4-cyclic diphosphate + CMP [RHEA:23864]
  Cofactors: a divalent metal cation
  Function: Involved in the biosynthesis of isopentenyl diphosphate (IPP) and dimethylallyl diphosphate (DMAPP), two major building blocks of isoprenoid compounds. Catalyzes the conversion of 4-diphosphocytidyl-2-C-methyl-D-erythritol 2-phosphate (CDP-ME2P) to 2-C-methyl-D-erythritol 2,4-cyclodiphosphate (ME-CPP) with a corresponding release of cytidine 5-monophosphate (CMP).
  Evidence for the pathway: by sequence model
Step 5 of 6: 4-hydroxy-3-methylbut-2-en-1-yl diphosphate synthase (flavodoxin), gene ispG (HSM_0729), UniProt B0USG8, EC 1.17.7.3
  (2E)-4-hydroxy-3-methylbut-2-enyl diphosphate + oxidized [flavodoxin] + H2O + 2 H(+) = 2-C-methyl-D-erythritol 2,4-cyclic diphosphate + reduced [flavodoxin] [RHEA:43604]
  Cofactors: [4Fe-4S] cluster
  Function: Converts 2C-methyl-D-erythritol 2,4-cyclodiphosphate (ME-2,4cPP) into 1-hydroxy-2-methyl-2-(E)-butenyl 4-diphosphate.
  Evidence for the pathway: by sequence model
Step 6 of 6: 4-hydroxy-3-methylbut-2-enyl diphosphate reductase, gene ispH (HSM_0050), UniProt B0UV08, EC 1.17.7.4
  isopentenyl diphosphate + 2 oxidized [2Fe-2S]-[ferredoxin] + H2O = (2E)-4-hydroxy-3-methylbut-2-enyl diphosphate + 2 reduced [2Fe-2S]-[ferredoxin] + 2 H(+) [RHEA:24488]
  dimethylallyl diphosphate + 2 oxidized [2Fe-2S]-[ferredoxin] + H2O = (2E)-4-hydroxy-3-methylbut-2-enyl diphosphate + 2 reduced [2Fe-2S]-[ferredoxin] + 2 H(+) [RHEA:24825]
  Cofactors: [4Fe-4S] cluster
  Function: Catalyzes the conversion of 1-hydroxy-2-methyl-2-(E)-butenyl 4-diphosphate (HMBPP) into a mixture of isopentenyl diphosphate (IPP) and dimethylallyl diphosphate (DMAPP). Acts in the terminal step of the DOXP/MEP pathway for isoprenoid precursor biosynthesis.
  Evidence for the pathway: by sequence model

Pathway: isopentenyl diphosphate biosynthesis via DXP pathway (isoprenoid biosynthesis) in Histophilus somni (strain 2336) (Haemophilus somnus).
